EC 1.5.3.24: sarcosine oxidase (5,10-methylenetetrahydrofolate-forming)

Class: Oxidoreductases (EC 1.-.-.-) > Acting on the CH-NH group of donors (EC 1.5.-.-) > With oxygen as acceptor (EC 1.5.3.-)
Reaction catalysed:
- sarcosine + (6S)-5,6,7,8-tetrahydrofolate + O2 = (6R)-5,10-methylene-5,6,7,8-tetrahydrofolate + glycine + H2O2
Rhea reactions: sarcosine + (6S)-5,6,7,8-tetrahydrofolate + O2 = (6R)-5,10-methylene-5,6,7,8-tetrahydrofolate + glycine + H2O2 (RHEA:70455)
Comments:
- The enzyme, found in some bacterial species, is composed of four different subunits and two active sites connected by a large 'reaction chamber'.
- An imine intermediate is transferred between the sites, eliminating the production of toxic formaldehyde.
- The enzyme contains three cofactors: non-covalently bound FAD and NAD(+), and FMN that is covalently bound to a histidine residue.
- In the absence of folate the enzyme catalyzes the reaction of EC 1.5.3.1.
Cofactors recorded on its proteins: FAD (5), FMN (5), NAD(+) (4)

Swiss-Prot proteins (16 in 5 organisms):
- Arthrobacter sp: soxA (Q9AGP1), soxB (Q9AGP3), soxD (Q9AGP2), soxG (Q9AGP0)
- Corynebacterium sp. (strain P-1): soxA (Q46337), soxB (P40875), soxD (Q46336), soxG (Q46338)
- Corynebacterium sp. (strain U-96): soxA (Q50LF0), soxB (Q50LF2), soxD (Q50LF1), soxG (Q50LE9)
- Rhizobium meliloti (strain 1021) (Ensifer meliloti) (Sinorhizobium meliloti): soxA (O87386), soxB (O87388), soxD (O87387)
- Rhodobacter capsulatus (strain ATCC BAA-309 / NBRC 16581 / SB1003): soxB (Q52671)
